Reactions and enzymes of one metabolic pathway
- myrcene synthase (EC 4.2.3.15) [Arabidopsis thaliana TPS24, TPS10]; (R)-limonene synthase (EC 4.2.3.20): geranyl diphosphate = myrcene + diphosphate
   note: myrcene synthase; natural substrates
   ids: KEGG R02009; MetaCyc RXN-5110; BRENDA BR22830
- 7-epi-sesquithujene synthase (EC 4.2.3.101); sesquithujene synthase (EC 4.2.3.102); 2-methylisoborneol synthase (EC 4.2.3.118); myrcene synthase (EC 4.2.3.15) [Arabidopsis thaliana TPS24, TPS10]; (4S)-limonene synthase (EC 4.2.3.16); no enzyme assigned: geranyl diphosphate = (S)-limonene + diphosphate
   note: (-)-(4S)-limonene synthase; natural substrates
   ids: KEGG R02013; MetaCyc 4.2.3.16-RXN; SABIO-RK 15979,2050; BRENDA BR22831,BS398891
- (E)-beta-ocimene synthase (EC 4.2.3.106) [Arabidopsis thaliana TPS03, TPS10]; no enzyme assigned: geranyl diphosphate = (E)-beta-ocimene + diphosphate
   note: natural substrates
   ids: MetaCyc RXN-5109; SABIO-RK 15978; BRENDA BR49951
- terpinolene synthase (EC 4.2.3.113): geranyl diphosphate = terpinolene + diphosphate
   note: multi-step reaction; natural substrates, multi-step reaction
   ids: KEGG R02010; MetaCyc RXN-5108; BRENDA BR49953
- 1,8-cineole synthase (EC 4.2.3.108) [Arabidopsis thaliana TPS27, TPS23]: geranyl diphosphate + H2O = 1,8-cineole + diphosphate
   note: natural substrates
   ids: MetaCyc RXN-12980; SABIO-RK 13134; BRENDA BR50071
-  (EC 4.2.3); (-)-sabinene synthase (EC 4.2.3.109): geranyl diphosphate = (-)-sabinene + diphosphate
   note: natural substrates
   ids: MetaCyc RXN-12981,RXN-5103; BRENDA BR50072
- (+)-camphene synthase (EC 4.2.3.116); (R)-limonene synthase (EC 4.2.3.20): geranyl diphosphate = (+)-camphene + diphosphate
   note: natural substrates
   ids: MetaCyc RXN-8576; BRENDA BR50079
- (-)-alpha-pinene synthase (EC 4.2.3.119); (+)-alpha-pinene synthase (EC 4.2.3.121): geranyl diphosphate = (-)-alpha-pinene + diphosphate
   note: natural substrates
   ids: KEGG R05765; MetaCyc RXN-5106; BRENDA BR50082
- (-)-beta-pinene synthase (EC 4.2.3.120); (+)-beta-pinene synthase (EC 4.2.3.122): geranyl diphosphate = (-)-beta-pinene + diphosphate
   note: natural substrates
   ids: KEGG R05766; MetaCyc RXN-5107; BRENDA BR50083
-  (EC 4.2.3); (Z)-beta-ocimene synthase (EC 4.2.3.B69): geranyl diphosphate = (Z)-beta-ocimene + diphosphate
   note: natural substrates
   ids: MetaCyc RXN-5123; BRENDA BR52642
Gene names in square brackets are Swiss-Prot proteins with that EC number.

Pathway: monoterpene biosynthesis (MetaCyc pathway; reactions matched in BKMS-react)